Operon: msrB
Species: Escherichia coli K-12 MG1655
Database: RegulonDB 14.5
Location: 1862016-1862429, reverse strand
Promoter sequences: the transcription start is the capital letter

Genes in order:
1. msrB (b1778): methionine sulfoxide reductase B

Transcription units:
- msrB, from promoter msrBp6 (sigma70), start -35 from msrB, sequence agatcaagtttaggacaaaattttgccagttggtgttaatgttttgttagaatcagtcacGtaatgtgagcacgattaaag; repressed by RyhB. Weak evidence.
